Pathway figure: Proposed biosynthetic pathways for lincosamide antibiotics
Paper: Characterization of, DNPH. Enzymes Catalyzing Transformations of Cysteine S-Conjugated Intermediates in the Lincosamide Biosynthetic Pathway. Richiro Ushimaru, et al. Chembiochem. ;17(17):1606-1611. PMC5253346, S2
